Reaction: Digalactosyl-diacylglycerol(20:5(5Z,8Z,11Z,14Z,17Z)/16:3(6Z,9Z,12Z)) + 2 H2O = 3-(6-O-alpha-D-galactosyl-beta-D-Galactosyl)-sn-glycerol + (6Z,9Z,12Z)-hexadecatrienoate (C16:3) + (5Z,8Z,11Z,14Z,17Z)-eicosapentaenoate
Not balanced or not checked.
Compounds:
- Digalactosyl-diacylglycerol(20:5(5Z,8Z,11Z,14Z,17Z)/16:3(6Z,9Z,12Z)) (MNXM1092847; biggM:dgdg205n3163n4)
- H2O (WATER; mnx:WATER), H2O, charge 0, SMILES [H]O[H]
- 3-(6-O-alpha-D-galactosyl-beta-D-Galactosyl)-sn-glycerol (MNXM1092851; biggM:dggl)
- (6Z,9Z,12Z)-hexadecatrienoate (C16:3) (MNXM1093122; biggM:hd6912ea)
- (5Z,8Z,11Z,14Z,17Z)-eicosapentaenoate (MNXM727959; chebi:58562), C20H29O2, charge -1, SMILES CC/C=C\C/C=C\C/C=C\C/C=C\C/C=C\CCCC(=O)[O-]

The same reaction in each source database:
- BiGG: 2 H+ + Timnodonic acid C20:5, n-3 + (6Z,9Z,12Z)-hexadecatrienoate (C16:3) + 3-(6-O-alpha-D-galactosyl-beta-D-Galactosyl)-sn-glycerol = 2 H2O H2O + Digalactosyl-diacylglycerol(20:5(5Z,8Z,11Z,14Z,17Z)/16:3(6Z,9Z,12Z))

Names: Galactolipid acylhydrolase (DGDG)(20:5(5Z,8Z,11Z,14Z,17Z)/16:3(6Z,9Z,12Z))

Source identifiers: BiGG DGDGH_EPA_HDTE_h
MetaNetX MNXR155755
